BRCC3
Organism: Homo sapiens
Identifier: P46736
Protein name: Lys-63-specific deubiquitinase BRCC36

Regulation collected from pathway and interaction resources:
AR (Androgen receptor) regulates transcription of BRCC3 [HTRIdb; PMID 20610535]
hsa-miR-4796-5p targets the mRNA of BRCC3 [miRTarBase; PMID 37460775]
Binding partners, no direction known: ABRAXAS1 [HINT, IntAct; PMID 18077395, 19261746, 19261748, 19615732]; ABRAXAS2 [HINT, IntAct; PMID 19615732, 20032457, 31142841, 31253574, 33961781, 37398436]; BABAM1 [HINT, SPIKE; PMID 19615732, 20032457, 33961781]; BABAM2 [HINT, InnateDB, IntAct, SPIKE; PMID 17353931, 19261746, 19615732, 20032457, 31142841, 31253574, 33961781, 14636569, 17145710]; BRCA1 [HINT, HPRD, InnateDB; PMID 19202061, 34591612, 14636569]; SHMT2 [HINT, IntAct; PMID 19615732, 31142841, 31253574, 33961781, 37398436]; SNAPC5 [HPRD, SPIKE; PMID 16189514]; UIMC1 [HINT, IntAct; PMID 18077395, 19202061, 19261748, 19615732]

Intercellular roles and location: intracellular